# RBM33
Organism: Homo sapiens
Identifier: Q96EV2
Protein name: RNA-binding protein 33

Regulation collected from pathway and interaction resources:
- FOXP3 (Forkhead box protein P3) regulates transcription of RBM33 [HTRIdb; PMID 20554955]

Intercellular roles and location: intracellular